Dichloromethane (cpd01530) in ModelSEED biochemistry

formula CH2Cl2, charge 0, mass 84.0; SMILES ClCCl; InChIKey YMWUJEATGCHHMB-UHFFFAOYSA-N

Synonyms: CH2Cl2; DCM; Dichlormethan; Methylenchlorid; Methylene chloride; Methylene dichloride; chlorure de methylene; methane dichloride

KEGG C02271; MetaCyc CPD-681; ChEBI 15767

Formed in:
- Formaldehyde + 2 H+ + 2 Cl- => H2O + Dichloromethane (rxn00428, EC 4.5.1.3)
- H+ + Chloroform <=> Cl- + Dichloromethane (rxn20735)
- Cl- + Methyl chloride => H+ + Dichloromethane (rxn20736)
- Chloroform + Donor-H2 <=> H+ + Cl- + Dichloromethane + Acceptor (rxn42725)
Consumed in:
- Dichloromethane + Donor-H2 <=> H+ + Cl- + Methyl chloride + Acceptor (rxn42652)